# References for The Human Polyoma Virus Viroporin (PVVP) Family (TC 1.A.96)

Hyser, J.M. and M.K. Estes. (2015). Pathophysiological Consequences of Calcium-Conducting Viroporins. Annu Rev Virol 2: 473-496.
Okada, Y., S. Endo, H. Takahashi, H. Sawa, T. Umemura, and K. Nagashima. (2001). Distribution and function of JCV agnoprotein. J Neurovirol 7: 302-306.
Scott, C. and S. Griffin. (2015). Viroporins: structure, function and potential as antiviral targets. J Gen Virol 96: 2000-2027.
Suzuki, T., Y. Orba, Y. Makino, Y. Okada, Y. Sunden, H. Hasegawa, W.W. Hall, and H. Sawa. (2013). Viroporin activity of the JC polyomavirus is regulated by interactions with the adaptor protein complex 3. Proc. Natl. Acad. Sci. USA 110: 18668-18673.
Suzuki, T., Y. Orba, Y. Okada, Y. Sunden, T. Kimura, S. Tanaka, K. Nagashima, W.W. Hall, and H. Sawa. (2010). The human polyoma JC virus agnoprotein acts as a viroporin. PLoS Pathog 6: e1000801.